EC 3.1.1.7: acetylcholinesterase (BRENDA) (part 1 of 17)
KEGG pathways: Aminobenzoate degradation; Glycerophospholipid metabolism; Microbial metabolism in diverse environments
MetaCyc pathways: paraoxon degradation

Vigny, M.; Gisiger, V.; Massoulie, J. Nonspecific cholinesterase and acetylcholinesterase in rat tissues: molecular forms, structural and catalytic properties, and significance of the two enzymes (1978), Proc. Natl. Acad. Sci. USA, 75, 2588-2592.
Organisms: Rattus norvegicus
Substrates and products: acetylcholine + H2O -> choline + acetate
Thermal stability: 55 °C (more than 80% loss of activity after 15 min)

Guedes, R.N.C.; Zhu, K.Y.; Kambhampati, S.; Cover, B.A. Characterization of acetylcholinesterase purified from the lesser grain borer, Rhyzopertha dominica (Coleoptera: Bostrichidae) (1998), Comp. Biochem. Physiol. B, 119, 205-210.
Organisms: Rhyzopertha dominica
Natural substrates and products: acetylcholine + H2O -> ? (inactivation of transmitter substance operating in cholinergic neurotransmission)
Substrates and products: acetyl-[beta-methyl]thiocholine + H2O -> acetate + [beta-methyl]thiocholine; acetylthiocholine + H2O -> thiocholine + acetate; butyrylthiocholine + H2O -> butyrate + thiocholine; propionylthiocholine + H2O -> propanoate + thiocholine
Inhibitors (-): acetyl-[beta-methyl]thiocholine; acetylthiocholine; BW4c51; ethopropazine (partially); physostigmine; propionylthioacetylcholine
Specific activity: 4.7 µmol/min/mg
Subunits: dimer (2 * 56000, SDS-PAGE)
Molecular weight: 56000 Da (2 * 56000, SDS-PAGE); 107000 Da (non-denaturing PAGE)
Storage: 4°C, 20% glycerol, 3 days

Sanders, M.; Mathews, B.; Sutherland, D.; Soong, W.; Giles, H.; Pezzementi, L. Biochemical and molecular characterization of acetylcholinesterase from the hagfish Myxine glutinosa (1996), Comp. Biochem. Physiol. B, 115, 97-109.
Organisms: Myxine glutinosa
Natural substrates and products: acetylcholine + H2O -> ? (inactivation of transmitter substance operating in cholinergic neurotransmission)
Substrates and products: acetylthiocholine + H2O -> thiocholine + acetate; butyrylthiocholine + H2O -> butyrate + thiocholine
Inhibitors (-): Acetylcholine; BW4c51; edrophonium; propidium; tetra[monoisopropyl]pyrophosphortetramide
Source tissue: heart; liver; muscle; spinal cord

Ciliv, G.; Oezand, P.T. Human erythrocyte acetylcholinesterase; purification, properties and kinetic behavior (1972), Biochim. Biophys. Acta, 284, 136-156.
Organisms: Homo sapiens
Substrates and products: acetylcholine + H2O -> choline + acetate; alpha-naphthyl acetate + H2O -> alpha-naphthol + acetate
Inhibitors (-): acetylthiocholine iodide (above 5 mM); choline; F-; Tetramethyl ammonium
KM: 0.18 mM for acetylthiocholine iodide
Specific activity: 29.6 µmol/min/mg
Source tissue: erythrocyte
Subunits: polymer
pH optimum: 4.8-8.5
pH stability: 4-9 (activity loss below pH 4.0 and above pH 9.0)
Stability: 50% loss of activity, 3 hours, dialysis against deionized water

Yamamura, H.I.; Reichard, D.W.; Gardner, T.L.; Morrisett, J.D.; Broomfield, C.A. Guinea pig brain acetylcholinesterase: partial purification by affinity chromatography (1973), Biochim. Biophys. Acta, 302, 305-315.
Organisms: Cavia porcellus
Substrates and products: acetylcholine + H2O -> choline + acetate
Inhibitors (-): p-Carboxyphenyltrimethylammonium iodide (p-quat)
KM: 0.147 mM for Acetylcholine
Specific activity: 9.13 µmol/min/mg
Source tissue: brain
Purification: partial

Sihotang, K. Properties of human erythrocyte acetylcholinesterase (1974), J. Biochem., 75, 939-941.
Organisms: Homo sapiens
Substrates and products: acetylcholine + H2O -> choline + acetate
Inhibitors (-): quinidine
Specific activity: 800 µmol/min/mg
Source tissue: erythrocyte
Molecular weight: 260000 Da (gel filtration)

Tunnicliff, G.; Tsukada, Y.; Barbeau, A. Some properties of acetylcholinesterase from rat retina (1976), Can. J. Biochem., 54, 389-392.
Organisms: Rattus norvegicus
Substrates and products: acetylcholine + H2O -> choline + acetate
KM: 0.423 mM for Acetylcholine
Localisation: mitochondrion (synaptosomal-mitochondrial fraction)
Source tissue: retina
pH optimum: 8.3-8.6
pH range: 7.8-8.4

Steele, R.W.; Smallman, B.N. Acetylcholinesterase from the house-fly head. Molecular properties of soluble forms (1976), Biochim. Biophys. Acta, 445, 131-146.
Organisms: Musca domestica
Protein: house-fly, 5 forms
Substrates and products: acetylcholine + H2O -> choline + acetate
Source tissue: head
Subunits: monomer (1 * 80000, gel electrophoresis, gel filtration, fundamental unit)
Molecular weight: 80000 Da (gel electrophoresis, gel filtration, smallest active component)

Steele, R.W.; Smallman, B.N. Acetylcholinesterase of the house-fly head. Affinity purification and subunit composition (1976), Biochim. Biophys. Acta, 445, 147-157.
Organisms: Musca domestica
Substrates and products: acetylcholine + H2O -> choline + acetate
Specific activity: 590 µmol/min/mg
Source tissue: head
Subunits: polymer (x * 82000, x * 59000, SDS-PAGE)
Molecular weight: 59000 Da (x * 82000, x * 59000, SDS-PAGE); 82000 Da (x * 82000, x * 59000, SDS-PAGE)

Tripathi, R.K.; O'Brien, R.D. Purification of acetylcholinesterase from house fly brain by affinity chromatography (1977), Biochim. Biophys. Acta, 480, 382-389.
Organisms: Musca domestica
Protein: house-fly, 5 forms
Natural substrates and products: acetylcholine + H2O -> ?
Substrates and products: acetylcholine + H2O -> choline + acetate
Inhibitors (-): Trimethyl(p-aminophenyl)ammonium chloride hydrochloride
Specific activity: 752 µmol/min/mg
Source tissue: brain
Post-translational modification: side-chain modification (glycoprotein)
Molecular weight: 143000 Da (sucrose density gradient centrifugation, light form); 306000 Da (sucrose density gradient centrifugation, heavy form)
Stability: 30-50% loss of activity after dialysis and ultrafiltration
Storage: 0°C, 31% loss of activity after 4 months

Das, P.K.; Hong-Ming Lo, E.; Goedde, H.W. Heterogeneity and partial purification of human erythrocyte membrane acetylcholinesterase (1977), Hoppe-Seyler's Z. Physiol. Chem., 358, 149-157.
Organisms: Homo sapiens
Substrates and products: acetylcholine + H2O -> choline + acetate
Source tissue: erythrocyte
Purification: partial

Kasturi, R.; Vasantharajan, V.N. Properties of acetylcholinesterase from Pisum sativum (1976), Phytochemistry, 15, 1345-1347.
Organisms: Pisum sativum
Substrates and products: acetylcholine + H2O -> choline + acetate; acetylthiocholine + H2O -> thiocholine + acetate
Inhibitors (-): acetylthiocholine iodide (above 5 mM); Dimethoate; Ethionamide; neostigmine; parathion; physostigmine
KM: 0.2 mM for acetylthiocholine
Source tissue: leaf; root; stem
pH optimum: 9
Temperature optimum: 30 °C
Storage: 4°C, stable for 1 week at

Tripathi, R.K.; Telford, J.N.; O'Brien, R.D. Molecular and structural characteristics of house fly brain acetylcholinesterase (1978), Biochim. Biophys. Acta, 525, 103-111.
Organisms: Musca domestica
Protein: 3 forms monomer/dimer/tetramer
Substrates and products: acetylcholine + H2O -> choline + acetate
Source tissue: brain
Subunits: monomer (1 * 182000, SDS-PAGE)
Molecular weight: 182000 Da (gel filtration, isoenzyme III); 501000 Da (gel filtration, isoenzyme I)

Webb, G. Acetylcholinesterase: characterization of native and proteolytically derived forms and identification of structural protein components (1978), Can. J. Biochem., 56, 1124-1132.
Organisms: Electrophorus electricus
Substrates and products: acetylcholine + H2O -> choline + acetate
Inhibitors (-): phosphatidylserine

Grossmann, H.; Weinert, M.; Lieflaender, M. Acetylcholinesterase aus dem Gift von Bungarus multicinctus. Reinigung und Eigenschaften (1979), Z. Naturforsch. C, 34, 27-32.
Organisms: Bungarus multicinctus
Substrates and products: acetylcholine + H2O -> choline + acetate
Specific activity: 4290 µmol/min/mg
Post-translational modification: side-chain modification (glycoprotein)
Subunits: dimer (2 * 70000, SDS-PAGE, non-identical)
Molecular weight: 70000 Da (2 * 70000, SDS-PAGE, non-identical); 140000 Da (gradient gel electrophoresis)
Storage: -30°C, longer storage; 4°C, pH 7.6, enzyme concentration 0.5-2.0 mg/ml, stable for 2 months

Rotundo, R.L.; Fambrough, D.M. Molecular forms of chicken embryo acetylcholinesterase in vitro and in vivo. Isolation and characterization (1979), J. Biol. Chem., 254, 4790-4799.
Organisms: Gallus gallus
Protein: chicken
Substrates and products: acetylcholine + H2O -> choline + acetate
Source tissue: muscle (leg, embryo)
Post-translational modification: side-chain modification (glycoprotein)

Beauregard, G.; Roufogalis, B.D. Involvement of calcium ions in the properties of cardiolipin-associated erythrocyte acetylcholinesterase (1979), Biochim. Biophys. Acta, 557, 102-111.
Organisms: Bos taurus
Substrates and products: acetylcholine + H2O -> choline + acetate
Source tissue: erythrocyte
Post-translational modification: side-chain modification (lipoprotein)

Grossmann, H.; Lieflaender, M. Acetylcholinesterase aus Rindererythrozyten. Reinigung und Eigenschaften des mit und ohne Triton X-100 solubilisierten Enzyms (1979), Z. Naturforsch. C, 34, 721-725.
Organisms: Bos taurus
Substrates and products: acetylcholine + H2O -> choline + acetate
Source tissue: erythrocyte
Post-translational modification: side-chain modification (glycoprotein)
pH optimum: 8.25 (Triton-solubilized enzyme)

Meedel, T.H. Purification and characterization of an ascidian larval acetylcholinesterase (1980), Biochim. Biophys. Acta, 615, 360-369.
Organisms: Ciona intestinalis
Substrates and products: acetylcholine + H2O -> choline + acetate
Source tissue: larva
Subunits: monomer (1 * 65000, basic catalytic subunit, SDS-PAGE)
Molecular weight: 65000 Da (1 * 65000, basic catalytic subunit, SDS-PAGE); 65000-70000 Da (SDS-PAGE, basic catalytic subunit)

Rakonczay, Z.; Mallol, J.; Schenk, H.; Vincendon, G.; Zanetta, J.P. Purification and properties of the membrane-bound acetylcholinesterase from adult rat brain (1981), Biochim. Biophys. Acta, 657, 243-256.
Organisms: Rattus norvegicus
Substrates and products: acetylcholine + H2O -> choline + acetate
Source tissue: brain
Post-translational modification: side-chain modification (glycoprotein)
Subunits: tetramer (4 * 74500, SDS-PAGE)
Molecular weight: 74500 Da (4 * 74500, SDS-PAGE); 328000 Da (gel filtration, sucrose density gradient centrifugation)
Storage: 4°C, complete loss of activity, very stable at -20°C, 1 month

Lee, S.L.; Heinemann, S.; Taylor, P. Structural characterization of the asymmetric (17+13) S forms of acetylcholinesterase from Torpedo (1982), J. Biol. Chem., 257, 12283-12291.
Organisms: Torpedo sp.
Protein: Torpedo californica
Substrates and products: acetylcholine + H2O -> choline + acetate

Lee, S.L.; Taylor, P. Structural characterization of the asymmetric (17+13) S species of acetylcholinesterase from Torpedo. II. Component peptides obtained by selective proteolysis and disulfide bond reduction (1982), J. Biol. Chem., 257, 12292-12301.
Organisms: Torpedo sp.
Protein: Torpedo californica
Substrates and products: acetylcholine + H2O -> choline + acetate
Source tissue: electric organ (basal lamina)
Subunits: polymer (x * 68000, x * 100000, two types of subunits)
Molecular weight: 68000 Da (x * 68000, x * 100000, two types of subunits); 100000 Da (x * 68000, x * 100000, two types of subunits)

Lee, S.L.; Camp, S.J.; Taylor, P. Characterization of a hydrophobic, dimeric form of acetylcholinesterase from Torpedo (1982), J. Biol. Chem., 257, 12302-12309.
Organisms: Torpedo sp.
Protein: Torpedo californica
Substrates and products: acetylcholine + H2O -> choline + acetate
Source tissue: electric organ (basal lamina)
Subunits: dimer

Rosenberry, T.L.; Scoggin, D.M. Structure of human erythrocyte acetylcholinesterase. Characterization of intersubunit disulfide bonding and detergent interaction (1984), J. Biol. Chem., 259, 5643-5652.
Organisms: Homo sapiens
Substrates and products: acetylcholine + H2O -> choline + acetate
Source tissue: erythrocyte
Subunits: amphipathic protein
Purification: large scale

Taguchi, R.; Suzuki, K.; Nakabayashi, T.; Ikezawa, H. Acetylcholinesterase release from mammalian erythrocytes by phosphatidylinositol-specific phospholipase C of Bacillus thuringiensis and characterization of the released enzyme (1984), J. Biochem., 96, 437-446.
Organisms: Bos taurus
Substrates and products: acetylcholine + H2O -> choline + acetate
Source tissue: erythrocyte
Molecular weight: 250000 Da (gel filtration)
Thermal stability: 55 °C (more than 75% activity retained after 5 min, pI-specific-phospholipase C-solubilized); 60 °C (more than 90% loss of activity after 5 min, Triton X-100-solubilized)

Rotundo, R.L. Purification and properties of the membrane-bound form of acetylcholinesterase from chicken brain. Evidence for two distinct polypeptide chains (1984), J. Biol. Chem., 259, 13186-13194.
Organisms: Gallus gallus
Protein: chicken
Substrates and products: acetylcholine + H2O -> choline + acetate
Source tissue: brain
Post-translational modification: side-chain modification (glycoprotein)
Subunits: tetramer (SDS-PAGE, 4 * 105000)
Molecular weight: 105000 Da (SDS-PAGE, 4 * 105000); 420000 Da (gel filtration)

Tarrab-Hazdai, R.; Levi-Schaffer, F.; Gonzales, G.; Arnon, R. Acetylcholinesterase of Schistosoma mansoni. Molecular forms of the solubilized enzyme (1984), Biochim. Biophys. Acta, 790, 61-69.
Organisms: Schistosoma mansoni
Protein: several molecular forms
Substrates and products: acetylcholine + H2O -> choline + acetate; acts on a variety of acetic acid esters, also catalyzes transacetylation
Molecular weight: 450000 Da (gel filtration)

Millard, C.B.; Kryger, G.; Ordentlich, A.; Greenblatt, H.M.; Harel, M.; Raves, M.L.; Segall, Y.; Barak, D.; Shafferman, A.; Silman, I.; Sussman, J.L. Crystal structures of aged phosphonylated acetylcholinesterase: nerve agent reaction products at the atomic level (1999), Biochemistry, 38, 7032-7039.
Organisms: Torpedo sp.
Protein: Torpedo californica
Inhibitors (-): diisopropylfluorophosphate; O-isopropylmethylphosphonofluoridate; O-pinacolyl methyl phophonofluoridate
Crystal structure: phosphorylated

Brodbeck, U. Multiple molecular forms of acetylcholinesterase and their possible role in the degradation of neurohormones (1985), Colloq. Ges. Biol. Chem. Mosbach, 36, 22-32.
Organisms: Bos taurus, Rattus norvegicus, Torpedo sp., Gallus gallus
Protein: chicken [Gallus gallus]
Natural substrates and products: acetylcholine + H2O -> ? (inactivation of transmitter substance operating in cholinergic neurotransmission) [Gallus gallus, Rattus norvegicus, Bos taurus, Torpedo sp.]; neuropeptides + H2O -> ? (degradation) [Gallus gallus, Rattus norvegicus, Bos taurus, Torpedo sp.]
Substrates and products: acetylcholine + H2O -> choline + acetate [Gallus gallus, Rattus norvegicus, Bos taurus, Torpedo sp.]; aryl-acyl-amides + H2O -> ? [Gallus gallus, Rattus norvegicus, Bos taurus, Torpedo sp.]; Leu + Arg -> Tyr + Gly [Bos taurus]; Leu + Met -> substance P [Bos taurus]; not: beta-endorphin, angiotensin, oxytoxin, vasopressin [Bos taurus]; Phe + Leu -> Gly + Gly + Gly [Bos taurus]; [leu5] enkephalin + H2O -> Tyr + Leu [Bos taurus]; [met5] enkephalins + H2O -> Tyr + Met [Bos taurus]
Localisation: basal lamina [Gallus gallus, Rattus norvegicus, Bos taurus, Torpedo sp.]; extracellular (matrix) [Gallus gallus, Rattus norvegicus, Bos taurus, Torpedo sp.]; soluble [Gallus gallus, Rattus norvegicus, Bos taurus, Torpedo sp.]
Source tissue: brain [Gallus gallus, Rattus norvegicus, Bos taurus]
Subunits: exists in multipe molecular forms, 2 or 3 basic subunits form collagen-like threads and contain 8-12 catalytic subunits [Torpedo sp.]

Bartolucci,C.; Perola, E.; Cellai, L.; Brufani, M.; Lamba, D. Back door opening implied by the crystal structure of a carbamoylated acetylcholinesterase (1999), Biochemistry, 38, 5714-5719.
Organisms: Torpedo sp.
Protein: Torpedo californica
Substrates and products: acetylcholine + H2O -> choline + acetate

Ravazzolo, R.; Garr, C.; Bianchi-Scarr , G.; Barresi, R.; Damiani, G.; Capra, V.; Ajmar, F. Characterization, localization, and biosynthesis of acetylcholinesterase in K562 cells (1988), Arch. Biochem. Biophys., 267, 245-251.
Organisms: Homo sapiens
Substrates and products: acetylcholine + H2O -> choline + acetate
Inhibitors (-): diisopropylfluorophosphate
Localisation: cell surface; Golgi membrane; microsome
Source tissue: K-562 cell (leukemic cells)

BRENDA reference 114163
Organisms: Homo sapiens
Substrates and products: acetylcholine + H2O -> choline + acetate

Tsim, K.W.K.; Randall, W.R.; Barnard, E.A. An asymmetric form of muscle acetylcholinesterase contains three subunit types and two enzymic activities in one molecule (1988), Proc. Natl. Acad. Sci. USA, 85, 1262-1266.
Organisms: Gallus gallus
Protein: chicken
Substrates and products: acetylcholine + H2O -> choline + acetate
Source tissue: muscle

Taguchi, R.; Ikezawa, H. Properties of bovine erythrocyte acetylcholinesterase solubilized by phosphatidylinositol-specific phospholipase C (1987), J. Biochem., 102, 803-811.
Organisms: Bos taurus
Substrates and products: acetylcholine + H2O -> choline + acetate
Source tissue: erythrocyte

Gnagey, A.L.; Forte, M.; Rosenberry, T.L. Isolation and characterization of acetylcholinesterase from Drosophila (1987), J. Biol. Chem., 262, 13290-13298.
Organisms: Drosophila melanogaster
Substrates and products: acetylcholine + H2O -> choline + acetate
kcat: 1780 s-1 for Acetylcholine (from Drosophila); 6670 s-1 for Acetylcholine (from human); 13700 s-1 for Acetylcholine (from eel)
Localisation: soluble
Source tissue: head
Post-translational modification: side-chain modification (contains glycolipid anchor, components glucosamine and ethanolamine)

Rogers, A.; Harrison, R.; Jehanli, A.M.T.; Lunt, G.G. Culture of human spinal cord neurons and neuron-muscle cells in chemically defined media (1986), Biochem. Soc. Trans., 14, 1234-1235.
Organisms: Homo sapiens
Substrates and products: acetylcholine + H2O -> choline + acetate
Localisation: soluble
Source tissue: brain

Earle, J.P.; Barclay, S.L. A cell surface-localized acetylcholinesterase in the cellular slime mold Polsphondylium violaceum (1986), FEMS Microbiol. Lett., 35, 83-87.
Organisms: Polysphondylium violaceum
Substrates and products: acetylcholine + H2O -> choline + acetate
Inhibitors (-): N,N-Diisopropylphosphorodiamidic anhydride (weak); True cholinesterase inhibitor
Localisation: plasma membrane

Sakai, M.; Saisu, H.; Abe, T. Comparison of asymmetric forms of acetylcholinesterase from the electric organ of Narke japonica and Torpedo californica (1985), Eur. J. Biochem., 153, 497-502.
Organisms: Torpedo sp., Narke japonica
Substrates and products: acetylcholine + H2O -> choline + acetate [Torpedo sp., Narke japonica]
Metals and ions: Ca2+ divalent metal ion required [Torpedo sp., Narke japonica]; Mg2+ divalent metal ion required, highest activity [Torpedo sp., Narke japonica]; Mn2+ divalent metal ion required, effective in lowest concentration [Torpedo sp., Narke japonica]
Inhibitors (-): Acetylcholine [Torpedo sp.]
Source tissue: electric organ basal lamina [Torpedo sp., Narke japonica]
Post-translational modification: side-chain modification glycoprotein [Torpedo sp., Narke japonica]
Subunits: More [Torpedo sp., Narke japonica]
Molecular weight: additional information [Torpedo sp., Narke japonica]
Organism: Narke japonica [Torpedo sp.]; Torpedo californica [Torpedo sp.]

Sine, J.P.; Colas, B. Presence and characterization of acetylcholinesterase in brush-border and basolateral membranes of rabbit erythrocytes (1985), Biochim. Biophys. Acta, 817, 190-192.
Organisms: Oryctolagus cuniculus
Substrates and products: acetylcholine + H2O -> choline + acetate
Localisation: brush border
Source tissue: erythrocyte

Brimijoin, St.; Mintz, K.P. Human acetylcholinesterase. Immunochemical studies with monoclonal antibodies (1985), Biochim. Biophys. Acta, 828, 290-297.
Organisms: Homo sapiens
Substrates and products: acetylcholine + H2O -> choline + acetate
Source tissue: erythrocyte

Ralston, J.S.; Rush, R.S.; Doctor, B.P.; Wolfe, A.D. Acetylcholinesterase from fetal bovine serum. Purification and characterization of soluble G4 enzyme (1985), J. Biol. Chem., 260, 4312-4318.
Organisms: Bos taurus
Substrates and products: acetylcholine + H2O -> choline + acetate
Inhibitors (-): 1,5-Bis(4-allyldimethylammonium phenyl)pentan-3-one
kcat: 5300 s-1 for acetylthiocholine
Source tissue: fetal serum
Stability: labile to freezing, glycerol stabilizes
Storage: 4°C, stable for at least 8 weeks

Raba, R.; Aaviksaar, A.; Raba, M.; Siigur, J. Cobra venom acetylcholinesterase. Purification and molecular properties (1979), Eur. J. Biochem., 96, 151-158.
Organisms: Naja oxiana
Molecular weight: additional information

Sussman, J.L.; Harel, M.; Frolow, F.; Varon, L.; Toker, L.; Futerman, A.H.; Silman, I. Purification and crystallization of a dimeric form of acetylcholinesterase from Torpedo californica subsequent to solubilization with phosphatidylinositol-specific phospholipase C (1988), J. Mol. Biol., 203, 821-823.
Organisms: Torpedo sp.
Protein: Torpedo californica
Natural substrates and products: acetylcholine + H2O -> ? (synaptic transmission, termination of impulse transmission at cholinergic synapses by hydrolysis)
Source tissue: electric organ (basal lamina)

Bourne, Y.; Taylor, P.; Bougis, P.E.; Marchot, P. Crystal structure of mouse acetylcholinesterase. A peripheral site-occluding loop in a tetrameric assembly (1999), J. Biol. Chem., 274, 2963-2970.
Organisms: Mus musculus

Talesa, V.; Romani, R.; Calvitti, M.; Rosi, G.; Giovannini, E. Acetylcholinesterase at high catalytic efficiency and substrate specificity in the optic lobe of Eledone moschata (Cephalopoda: Octopoda): biochemical characterization and histochemical localization (1998), Neurochem. Int., 33, 131-141.
Organisms: Eledone moschata
Natural substrates and products: acetylcholine + H2O -> ?
Substrates and products: acetylcholine + H2O -> choline + acetate; acetylthiocholine + H2O -> thiocholine + acetate; butyrylthiocholine + H2O -> butyrate + thiocholine; propionylthiocholine + H2O -> propanoate + thiocholine
Inhibitors (-): BW4c51; diisopropylfluorophosphate; edrophonium; physostigmine
KM: 0.11 mM for propionylthiocholine (form II); 0.398 mM for propionylthiocholine (form I); 0.72 mM for acetylthiocholine (form II)
Specific activity: 700 µmol/min/mg
Source tissue: optic lobe
Subunits: dimer (2 * 66000, SDS-PAGE)
Molecular weight: 66000 Da (2 * 66000, SDS-PAGE); 135000-136000 Da (gel filtration)
Purification: forms I and II

Hussein, A.S.; Chacon, M.R.; Smith, A.M.; Tosado-Acevedo, R.; Selkirk, M.E. Cloning, expression, and properties of a nonneuronal secreted acetylcholinesterase from the parasitic nematode Nippostrongylus brasiliensis (1999), J. Biol. Chem., 274, 9312-9319.
Organisms: Nippostrongylus brasiliensis
Substrates and products: acetyl-[beta-methyl]thiocholine + H2O -> acetate + [beta-methyl]thiocholine; acetylthiocholine + H2O -> thiocholine + acetate; butyrylthiocholine + H2O -> butyrate + thiocholine
Inhibitors (-): Acetylcholine (above 2.5 mM); BW4c51; gallamine; physostigmine; propidium
Subunits: monomer (1 * 72000, SDS-PAGE)
Molecular weight: 69000 Da (non-denaturing PAGE); 72000 Da (1 * 72000, SDS-PAGE)
Cloning: expression in Pichia pastoris

Mendelson, I.; Kronman, C.; Ariel, N.; Shafferman, A.; Velan, B. Bovine acetylcholinesterase: cloning, expression and characterization (1998), Biochem. J., 334, 251-259.
Organisms: Bos taurus
Protein: ACHE (P23795)
Substrates and products: acetylthiocholine + H2O -> thiocholine + acetate
KM: 0.14 mM for acetylthiocholine
Post-translational modification: side-chain modification
Cloning: expression of T-subunit in HEK-293 cells

Martin-Valmaseda, E.M.; Sanchez-Yagüe, J.; Cabezas, J.A.; Llanillo, M. Biochemical characterization of sheep platelet acetylcholinesterase after detergent solubilization (1995), Comp. Biochem. Physiol. B, 110, 91-101.
Organisms: Ovis aries
Natural substrates and products: acetylcholine + H2O -> ? (inactivation of transmitter substance operating in cholinergic neurotransmission)
Substrates and products: acetylthiocholine + H2O -> thiocholine + acetate
Metals and ions: Ca2+ (activation above 1 mM); Mg2+ (activation above 1 mM); Mn2+ (activation above 1 mM)
Inhibitors (-): benzyl alcohol; diisopropylfluorophosphate; ethopropazine; F-; Phenylmethylsulfonylfluoride; physostigmine
Source tissue: platelet
Post-translational modification: side-chain modification (glycoprotein)

Duhaiman, A.S.; Alhomida, A.S.; Rabbani, N.; Kamal, M.A.; Al-Jafari, A.A. Purification and characterization of acetylcholinesterase from desert cobra (Walterinnesia aegyptica) venom (1996), Biochimie, 77, 46-50.
Organisms: Walterinnesia aegyptia
Protein: desert cobra
Natural substrates and products: acetylcholine + H2O -> ? (inactivation of transmitter substance operating in cholinergic neurotransmission)
Substrates and products: acetylcholine iodide + H2O -> acetate + choline iodide
Inhibitors (-): physostigmine; procaine hydrochloride; tetracaine hydrochloride
Specific activity: 357 µmol/min/mg
Source tissue: venom
Subunits: monomer (1 * 67000, SDS-PAGE)
Molecular weight: 67000 Da (gel filtration)

Stojan, J.; Zorko, M. Kinetic characterization of all steps of the interaction between acetylcholinesterase and eserine (1997), Biochim. Biophys. Acta, 1337, 75-84.
Organisms: Electrophorus electricus
Inhibitors (-): physostigmine mechanism of inhibition

Talesa, V.; Romani, R.; Rosi, G.; Giovanni, E. Acetylcholinesterase in Dendrobaena veneta (Oligochaeta: Opisthopora) is present with forms sensitive and insensitive to phosphatidylinositol phospholipase C. Biochemical characterization and histochemical localization in the nervous system (1996), Eur. J. Biochem., 238, 538-548.
Organisms: Dendrobaena veneta
Substrates and products: acetylthiocholine + H2O -> thiocholine + acetate; propionylthiocholine + H2O -> thiocholine + propanoate
Inhibitors (-): BW4c51; edrophonium; physostigmine; procainamide
KM: 0.148 mM for propionylthiocholine (gamma form); 0.887 mM for acetylthiocholine (gamma form)
Specific activity: 31.2 µmol/min/mg (gamma form); 34.1 µmol/min/mg (beta form); 39.5 µmol/min/mg (alpha form)
Subunits: dimer (2 * 53000, alpha form, SDS-PAGE); dimer (2 * 66000, gamma form, SDS-PAGE); monomer (1 * 58000, beta-form, SDS-PAGE)
Molecular weight: 53000 Da (2 * 53000, alpha form, SDS-PAGE); 58000 Da (beta form, gel filtration); 66000 Da (2 * 66000, gamma form, SDS-PAGE); 110000 Da (alpha form, gel filtration); 133000 Da (gamma form, gel filtration)
Purification: three forms: alpha, beta and gamma

Marchot, P.; Ravelli, R.B.G.; Raves, M.L.; Bourne, Y.; Vellom, D.C.; Kanter, J.; Camp, S.; Sussman, J.L.; Taylor, P. Soluble monomeric acetylcholinesterase from mouse: expression, purification, and crystallization in complex with fasciculin (1996), Protein Sci., 5, 672-679.
Organisms: Mus musculus
Substrates and products: acetylthiocholine + H2O -> thiocholine + acetate
Variants: stop codon in place of Cys549
Cloning: expression of C-terminally truncated enzyme in HEK-293 cells

Khandkar, M.A.; Mukherjee, E.; Parmar, D.V.; Katyare, S.S. Alloxan-diabetes alters kinetic properties of the membrane-bound form, but not of the soluble form, of acetylcholinesterase in rat brain (1995), Biochem. J., 307, 647-649.
Organisms: Rattus norvegicus
Substrates and products: acetylcholine iodide + H2O -> acetate + choline iodide
KM: 0.13 mM for acetylthiocholine iodide (membrane-bound form, diabetes); 0.15 mM for acetylthiocholine iodide (soluble form)
Localisation: soluble
Source tissue: brain

Chaabihi, H.; Founier, D.; Fedon, Y.; Bossy, J.P.; Ravallec, M.; Devauchelle, G.; Cerutti, M. Biochemical characterization of Drosophila melanogaster acetylcholinesterase expressed by recombinant baculoviruses (1994), Biochem. Biophys. Res. Commun., 203, 734-742.
Organisms: Drosophila melanogaster
Natural substrates and products: acetylcholine + H2O -> ?
Cloning: expression of C-terminally truncated enzyme in Spodoptera frugiperda IPLB-Sf21 cells

Pralavorio, M.; Fournier, D. Drosophila acetylcholinesterase: Characterization of different mutants resistant to insecticides (1991), Biochem. Genet., 30, 77-83.
Organisms: Drosophila melanogaster, Drosophila melanogaster MH19
Natural substrates and products: acetylcholine + H2O -> ? [Drosophila melanogaster, Drosophila melanogaster MH19]
Inhibitors (-): paraoxon [Drosophila melanogaster]; parathion [Drosophila melanogaster]

Fischer, M.; Ittah, A.; Gorecki, M.; Werber, M.M. Recombinant human acetylcholinesterase expressed in Escherichia coli: refolding, purification and characterization (1995), Biotechnol. Appl. Biochem., 21, 295-311.
Organisms: Homo sapiens
Specific activity: 4572 µmol/min/mg
Variants: C580S
pH optimum: 9
Cloning: expression of recombinant enzyme in Escherichia coli

Hannesson, H.H.; DeVries, G.H. Properties of acetylcholinesterase in axolemma-enriched fractions isolated from bovine splenic nerve (1990), J. Neurosci. Res., 27, 84-88.
Organisms: Bos taurus
Natural substrates and products: acetylcholine + H2O -> ? (inactivation of transmitter substance operating in cholinergic neurotransmission)
Substrates and products: acetylthiocholine + H2O -> thiocholine + acetate; butyrylthiocholine + H2O -> butyrate + thiocholine; propionylthiocholine + H2O -> propanoate + thiocholine
Inhibitors (-): hexamethonium; lidocain; physostigmine
KM: 0.137 mM for propionylthiocholine; 1.78 mM for butyrylthiocholine
Source tissue: nerve; spleen
Stability: Triton X-100 and Tween 20 stabilizes

Gomez, J.L.; Moral-Naranjo, M.T.; Compoy, F.J.; Vidal, C.J. Characterization of acetylcholinesterase and butyrylcholinesterase forms in normal and dystrophic Lama2dy mouse heart (1999), J. Neurosci. Res., 56, 295-306.
Organisms: Mus musculus
Source tissue: heart normal and dystrophic heart

Singh, A.K.; Flounders, A.W.; Volponi, J.V.; Ashley, C.S.; Wally, K.; Schoeniger, J.S. Development of sensors for direct detection of organophosphates. Part I: Immobilization, characterization and stabilization of acetylcholinesterases and organophosphate hydrolase on silica supports (1999), Biosens. Bioelectron., 14, 703-713.
Organisms: Electrophorus electricus
Application: analysis development of sensors for direct detection of organophosphates

Villatte, F.; Marcel, V.; Estrada-Mondaca, S.; Fournier, D. Engineering sensitive acetylcholinesterase for detection of organophosphate and carbamate insecticides (1998), Biosens. Bioelectron., 13, 157-164.
Organisms: Caenorhabditis elegans, Drosophila melanogaster, Electrophorus electricus, Torpedo sp.
Protein: Torpedo californica [Torpedo sp.]
Application: analysis (detection of organophosphate and carbamate insecticides) [Drosophila melanogaster, Caenorhabditis elegans, Electrophorus electricus, Torpedo sp.]

Al-Jafari, A.A.; Kamal, M.A. The preparation and kinetic properties of multiple forms of chicken brain acetylcholinesterase (1994), Cell Biochem. Funct., 12, 29-35.
Organisms: Gallus gallus
Protein: chicken
Substrates and products: acetylcholine iodide + H2O -> acetate + choline iodide
Specific activity: 4.92 µmol/min/mg (membrane bound III); 7.93 µmol/min/mg (water soluble); 8.86 µmol/min/mg (membrane bound II); 14.58 µmol/min/mg (membrane bound I)
Localisation: soluble
Source tissue: brain